# Leu_leader regulon

Organism: Vibrio parahaemolyticus RIMD 2210633
Source: RegPrecise 3
Regulator type: RNA regulatory element
Size: 1 genes in 1 operons
Method: comparative genomics reconstruction; positions are relative to the first gene's start codon

Regulated operons:
Operon leuA
  Element: CAACTATGTCAGCTC... at -197 (score 36.7)
  leuA (VP0346): 2-isopropylmalate synthase (EC 2.3.3.13)

Biological process: Branched-chain amino acid biosynthesis
Regulator family: RF00512
Regulog: Leu_leader - Vibrionales
